Caption: The aspartate and asparagine metabolic pathway and its key inhibitor. Aspartate is generated through the transamination of oxaloacetate from the TCA cycle. ASNS catalyzes the synthesis of asparagine from aspartate and glutamine, with asparagine playing a crucial role in tumor growth and metastasis. l‐asparaginase converts extracellular asparagine to aspartate, which is not readily transported into cells, exerting an antitumor effect—particularly in tumors with low or absent ASNS expression, such as acute lymphoblastic leukemia
Paper: The Landscape of Cancer Metabolism as a Therapeutic Target. Kenji Ohshima, et al. Pathol Int. 2025 Jun 24;75(8). PMC12379188, F3
Pathway figure: Aspartate and asparagine metabolic pathway and its key inhibitor
